A compound (part 2 of 2)

## Reactions
- Trehalose 6-phosphate + H2O <=> Trehalose + this compound (R06228, EC 3.1.3.12)
- Chlorophyllide + Oxidized ferredoxin + 2 ADP + 2 this compound <=> Protochlorophyllide + Reduced ferredoxin + 2 ATP + 2 H2O (R06282, EC 1.3.7.7)
- Perillic acid + CoA + ATP <=> Perillyl-CoA + H2O + ADP + this compound (R06367, EC 6.2.1.-)
- (3R)-3-Isopropenyl-6-oxoheptanoate + CoA + ATP <=> (3R)-3-Isopropenyl-6-oxoheptanoyl-CoA + H2O + ADP + this compound (R06396, EC 6.2.1.-)
- Sphinganine 1-phosphate + H2O <=> Sphinganine + this compound (R06520, EC 3.1.3.4, 3.1.3.-)
- Sphingosine 1-phosphate + H2O <=> Sphingosine + this compound (R06521, EC 3.1.3.4, 3.1.3.-)
- Ceramide 1-phosphate + H2O <=> N-Acylsphingosine + this compound (R06522, EC 3.1.3.4, 3.1.3.-)
- Adenosyl cobyrinate hexaamide + D-1-Aminopropan-2-ol O-phosphate + ATP <=> Adenosyl cobinamide phosphate + ADP + this compound (R06529, EC 6.3.1.10)
- Iminoerythrose 4-phosphate + Phosphoenolpyruvate + H2O <=> AminoDAHP + this compound (R06591)
- AminoDAHP <=> AminoDHQ + this compound (R06592)
- Decarbamoylnovobiocin + Carbamoyl phosphate <=> Novobiocin + this compound (R06772, EC 2.1.3.12)
- Ethanolamine phosphate + H2O <=> Ethanolamine + this compound (R06870, EC 3.1.3.75)
- Choline phosphate + H2O <=> Choline + this compound (R06871, EC 3.1.3.75)
- 1-Phosphatidyl-1D-myo-inositol 3,4-bisphosphate + H2O <=> 1-Phosphatidyl-1D-myo-inositol 4-phosphate + this compound (R06875, EC 3.1.3.64)
- Formate + ATP + 5'-Phosphoribosylglycinamide <=> ADP + this compound + 5'-Phosphoribosyl-N-formylglycinamide (R06974, EC 6.3.1.21)
- Formate + ATP + 1-(5'-Phosphoribosyl)-5-amino-4-imidazolecarboxamide <=> ADP + this compound + 1-(5'-Phosphoribosyl)-5-formamido-4-imidazolecarboxamide (R06975, EC 6.3.4.23)
- Acetyl phosphate + Ammonia + Thioredoxin disulfide + H2O <=> Glycine + this compound + Thioredoxin (R07226, EC 1.21.4.2)
- Acetyl phosphate + Methylamine + Thioredoxin disulfide + H2O <=> Sarcosine + this compound + Thioredoxin (R07227, EC 1.21.4.3)
- Acetyl phosphate + Trimethylamine + Thioredoxin disulfide + H2O <=> Betaine + this compound + Thioredoxin (R07228, EC 1.21.4.4)
- Carbamoyl phosphate + N-Acetylornithine <=> this compound + N-Acetyl-L-citrulline (R07245, EC 2.1.3.9)
- 2-alpha-D-Glucosyl-D-glucose + this compound <=> D-Glucose + beta-D-Glucose 1-phosphate (R07264, EC 2.4.1.230)
- alpha,alpha-Trehalose + this compound <=> alpha-D-Glucose + D-Glucose 1-phosphate (R07265, EC 2.4.1.231)
- O-Phospho-L-serine + Hydrogen sulfide <=> L-Cysteine + this compound (R07274, EC 2.5.1.47, 2.5.1.65)
- 5-Amino-6-(5'-phospho-D-ribitylamino)uracil + H2O <=> 5-Amino-6-(1-D-ribitylamino)uracil + this compound (R07280, EC 3.1.3.104)
- RNA + this compound <=> RNA + NDP (R07282, EC 2.7.7.8)
- tRNA + this compound <=> tRNA + NDP (R07285, EC 2.7.7.56)
- 5'-Ribonucleotide + H2O <=> Ribonucleoside + this compound (R07297, EC 3.1.3.5, 3.1.3.31)
- sn-Glycerol 1-phosphate + H2O <=> Glycerol + this compound (R07298, EC 3.1.3.21)
- 1-Phosphatidyl-1D-myo-inositol 3,4-bisphosphate + H2O <=> 1-Phosphatidyl-1D-myo-inositol 3-phosphate + this compound (R07299, EC 3.1.3.66)
- ATP + Adenosyl cobyrinate hexaamide + (R)-1-Aminopropan-2-ol <=> ADP + this compound + Adenosyl cobinamide (R07302, EC 6.3.1.10)
- GTP + 3 H2O <=> 2-Amino-5-formylamino-6-(5-phospho-D-ribosylamino)pyrimidin-4(3H)-one + 2 this compound (R07306, EC 3.5.4.29)
- myo-Inositol phosphate + H2O <=> myo-Inositol + this compound (R07343, EC 3.1.3.25)
- 2-Acyl-1-(1-alkenyl)-sn-glycero-3-phosphate + H2O <=> 1-Alkenyl-2-acylglycerol + this compound (R07383, EC 3.1.3.-)
- 2-Hydroxy-3-keto-5-methylthiopentenyl-1-phosphate + H2O <=> 1,2-Dihydroxy-5-(methylthio)pent-1-en-3-one + this compound (R07394, EC 3.1.3.77, 3.1.3.87)
- 2,3-Diketo-5-methylthiopentyl-1-phosphate + H2O <=> 1,2-Dihydroxy-5-(methylthio)pent-1-en-3-one + this compound (R07395, EC 3.1.3.77)
- ATP + Aminoimidazole ribotide + HCO3- <=> ADP + this compound + 5-Carboxyamino-1-(5-phospho-D-ribosyl)imidazole (R07404, EC 6.3.4.18)
- ATP + L-Glutamate + Putrescine <=> ADP + this compound + gamma-L-Glutamylputrescine (R07414, EC 6.3.1.11)
- Phosphocreatine <=> Creatinine + this compound (R07420)
- D-Glyceraldehyde 3-phosphate + D-Ribulose 5-phosphate + L-Glutamine <=> Pyridoxal phosphate + L-Glutamate + this compound + 3 H2O (R07456, EC 4.3.3.6)
- (9S,10S)-10-Hydroxy-9-(phosphonooxy)octadecanoate + H2O <=> (9S,10S)-9,10-Dihydroxyoctadecanoate + this compound (R07582, EC 3.1.3.76)
- Phytic acid + H2O <=> 1L-myo-Inositol 1,2,3,4,6-pentakisphosphate + this compound (R07583, EC 3.1.3.72)
- 2 ATP + HCO3- + Ammonia <=> 2 ADP + this compound + Carbamoyl phosphate (R07641, EC 6.3.5.5)
- ATP + L-Amino acid + L-Amino acid <=> ADP + this compound + L-Aminoacyl-L-amino acid (R07642)
- beta-L-Galactose 1-phosphate + H2O <=> L-Galactose + this compound (R07674, EC 3.1.3.93)
- Cyclopropanecarboxylate + CoA + ATP <=> Cyclopropanecarboxyl-CoA + ADP + this compound (R07828, EC 6.2.1.-)
- Isopentenyladenosine-5'-triphosphate + H2O <=> Isopentenyladenosine-5'-diphosphate + this compound (R08061)
- Isopentenyladenosine-5'-diphosphate + H2O <=> N6-(delta2-Isopentenyl)-adenosine 5'-monophosphate + this compound (R08062)
- trans-Zeatin riboside triphosphate + H2O <=> trans-Zeatin riboside diphosphate + this compound (R08063)
- trans-Zeatin riboside diphosphate + H2O <=> trans-Zeatin riboside monophosphate + this compound (R08064)
- N6-(delta2-Isopentenyl)-adenosine 5'-monophosphate + H2O <=> Isopentenyl adenosine + this compound (R08069)
- trans-Zeatin riboside monophosphate + H2O <=> trans-Zeatin riboside + this compound (R08070)
- Dihydrozeatin riboside monophosphate + H2O <=> Dihydrozeatin riboside + this compound (R08071)
- cis-Zeatin riboside monophosphate + H2O <=> cis-Zeatin riboside + this compound (R08079)
- trans,trans-Farnesyl diphosphate + 2 H2O <=> (2E,6E)-Farnesol + 2 this compound (R08144, EC 3.1.3.-)
- 3-Phosphonopyruvate + H2O <=> Pyruvate + this compound (R08200, EC 3.11.1.3)
- ATP + 2-Oxoglutarate + HCO3- <=> ADP + this compound + Oxalosuccinate (R08201, EC 6.4.1.7)
- L-Seryl-tRNA(Sec) + Selenophosphoric acid <=> L-Selenocysteinyl-tRNA(Sec) + this compound (R08219, EC 2.9.1.1)
- 5'-Deoxy-5-fluorouridine + this compound <=> 5-FU + 5-Deoxyribose-1-phosphate (R08222, EC 2.4.2.4)
- O-Phosphoseryl-tRNA(Sec) + Selenophosphoric acid + H2O <=> L-Selenocysteinyl-tRNA(Sec) + 2 this compound (R08224, EC 2.9.1.2)
- 5-FU + alpha-D-Ribose 1-phosphate <=> 5-Fluorouridine + this compound (R08229, EC 2.4.2.3)
- 5-FU + 2-Deoxy-D-ribose 1-phosphate <=> 5-Fluorodeoxyuridine + this compound (R08230, EC 2.4.2.4)
- 7-Mercaptoheptanoic acid + L-Threonine + ATP <=> 7-Mercaptoheptanoylthreonine + ADP + this compound (R08323)
- ATP + Glutathione + Spermine <=> ADP + this compound + Glutathionylspermine (R08352, EC 6.3.1.9)
- ATP + Glutathione + Glutathionylspermine <=> ADP + this compound + Bis(glutathionyl)spermine (R08353, EC 6.3.1.9)
- ATP + Glutathione + Aminopropylcadaverine <=> ADP + this compound + Glutathionylaminopropylcadaverine (R08354, EC 6.3.1.9)
- ATP + Glutathione + Glutathionylaminopropylcadaverine <=> ADP + this compound + Homotrypanothione (R08355, EC 6.3.1.9)
- N-D-Ribosylpurine + this compound <=> Purine + alpha-D-Ribose 1-phosphate (R08368, EC 2.4.2.1)
- ADP + D-Glucose 1-phosphate <=> this compound + ADP-glucose (R08515, EC 2.7.7.36)
- D-Fructose 1-phosphate + H2O <=> D-Fructose + this compound (R08548, EC 3.1.3.68)
- O-Phosphoseryl-tRNA(Cys) + Hydrogen sulfide <=> L-Cysteinyl-tRNA(Cys) + this compound (R08577, EC 2.5.1.73)
- D-Glucose 6-phosphate <=> 2-Deoxy-scyllo-inosose + this compound (R08617, EC 4.2.3.124)
- L-Aspartate 4-semialdehyde + Glycerone phosphate <=> 3-Amino-4-hydroxybenzoate + this compound + 2 H2O (R08650)
- DL-Glycerol 1-phosphate + H2O <=> Glycerol + this compound (R08658, EC 3.1.3.21)
- Undecaprenyl-diphospho-N-acetylmuramoyl-(N-acetylglucosamine)-L-alanyl-gamma-D-glutamyl-L-lysyl-D-alanyl-D-alanine + L-Glutamine + ATP + H2O <=> Undecaprenyl-diphospho-N-acetylmuramoyl-(N-acetylglucosamine)-L-alanyl-D-isoglutaminyl-L-lysyl-D-alanyl-D-alanine + L-Glutamate + ADP + this compound (R08855, EC 6.3.5.-)
- Phosphonoformyl-CMP + 3-Phospho-D-glycerate <=> 1-Carboxyvinyl carboxyphosphonate + CMP + this compound (R08887)
- 5''-Phosphoribostamycin + H2O <=> Ribostamycin + this compound (R08899, EC 3.1.3.88)
- ATP + L-Glutamate + Acyl-carrier protein <=> ADP + this compound + gamma-L-Glutamyl-[acp] (R08905, EC 6.2.1.39)
- ATP + L-Glutamate + 4-Aminobutyryl-[acp] <=> ADP + this compound + 4-(gamma-L-Glutamylamino)butanoyl-[acp] (R08906, EC 6.2.1.39)
- ATP + HCO3- + Butanoyl-CoA + H+ <=> ADP + this compound + (2S)-Ethylmalonyl-CoA (R08924, EC 6.4.1.3)
- Carbamoyl phosphate + N2-Succinyl-L-ornithine <=> this compound + N-Succinyl-L-citrulline (R08937, EC 2.1.3.11)
- 1-Phosphatidyl-D-myo-inositol 4,5-bisphosphate + H2O <=> 1-Phosphatidyl-1D-myo-inositol 5-phosphate + this compound (R08981, EC 3.1.3.78)
- beta-D-Fructofuranosyl-alpha-D-mannopyranoside 6F-phosphate + H2O <=> beta-D-Fructofuranosyl-alpha-D-mannopyranoside + this compound (R08982, EC 3.1.3.79)
- Chlorophyllide + 2 Reduced ferredoxin + ATP + H2O + 2 H+ <=> 3-Vinylbacteriochlorophyllide a + 2 Oxidized ferredoxin + ADP + this compound (R09053, EC 1.3.7.15)
- 3-Hydroxyethylchlorophyllide a + 2 Reduced ferredoxin + ATP + H2O + 2 H+ <=> 3-Hydroxyethylbacteriochlorophyllide a + 2 Oxidized ferredoxin + ADP + this compound (R09060, EC 1.3.7.15)
- Coenzyme F420-0 + GTP + L-Glutamate <=> Coenzyme F420-1 + GDP + this compound (R09399, EC 6.3.2.31)
- Coenzyme F420-1 + GTP + L-Glutamate <=> Coenzyme F420 + GDP + this compound (R09400, EC 6.3.2.34)
- ATP + Coenzyme F420 + L-Glutamate <=> ADP + Coenzyme F420-3 + this compound (R09401, EC 6.3.2.32)
- O-Phospho-L-serine + Sulfite <=> L-Cysteate + this compound (R09530, EC 2.5.1.76)
- 2,3-Bisphospho-D-glycerate + H2O <=> 2-Phospho-D-glycerate + this compound (R09532, EC 3.1.3.80)
- D-Alanine + (R)-Lactate + ATP <=> D-Alanyl-(R)-lactate + ADP + this compound (R09588, EC 6.1.2.1)
- ATP + D-Aspartate + [beta-GlcNAc-(1->4)-Mur2Ac(oyl-L-Ala-gamma-D-Glu-L-Lys-D-Ala-D-Ala)]n <=> [beta-GlcNAc-(1->4)-Mur2Ac(oyl-L-Ala-gamma-D-Glu-6-N-(beta-D-Asp)-L-Lys-D-Ala-D-Ala)]n + ADP + this compound (R09590, EC 6.3.1.12)
- ATP + [L-Asp(4-L-Arg)]n + L-Aspartate <=> ADP + this compound + [L-Asp(4-L-Arg)]n-L-Asp (R09592, EC 6.3.2.29)
- ATP + [L-Asp(4-L-Arg)]n-L-Asp + L-Arginine <=> ADP + this compound + [L-Asp(4-L-Arg)]n+1 (R09593, EC 6.3.2.30)
- ATP + 5,6,7,8-Tetrahydromethanopterin + L-Glutamate <=> ADP + this compound + Tetrahydrosarcinapterin (R09594, EC 6.3.2.33)
- D-Alanine + D-Serine + ATP <=> D-Alanyl-D-serine + ADP + this compound (R09595, EC 6.3.2.35)
- ATP + UDP-N-acetylmuramoyl-L-alanyl-D-glutamate + D-Lysine <=> ADP + this compound + N6-(UDP-N-acetyl-alpha-D-muramoyl-L-alanyl-gamma-D-glutamyl)-D-lysine (R09596, EC 6.3.2.37)
- Cobyrinate + L-Glutamine + ATP + H2O <=> Cobyrinate c-monamide + L-Glutamate + ADP + this compound (R09598, EC 6.3.5.11)
- Cobyrinate c-monamide + L-Glutamine + ATP + H2O <=> Cob(II)yrinate a,c diamide + L-Glutamate + ADP + this compound (R09599, EC 6.3.5.11)
- beta-D-Galactosyl-(1->4)-L-rhamnose + this compound <=> L-Rhamnose + alpha-D-Galactose 1-phosphate (R09632, EC 2.4.1.247)
- 1,2-Diacyl-sn-glycerol 3-diphosphate + H2O <=> Phosphatidate + this compound (R09644, EC 3.6.1.75)
- 2-O-(alpha-D-Glucopyranosyl)-3-phospho-D-glycerate + H2O <=> 2-O-(alpha-D-Glucopyranosyl)-D-glycerate + this compound (R09664, EC 3.1.3.85)
- 5'-S-Methyl-5'-thioinosine + this compound <=> Hypoxanthine + S-Methyl-5-thio-D-ribose 1-phosphate (R09668, EC 2.4.2.44)
- GDP-glucose + this compound <=> D-Glucose 1-phosphate + GDP (R09752, EC 2.7.7.78)
- Phosphoenolpyruvate + D-Man-beta-(1->4)-GlcA-beta-(1->2)-D-Man-alpha-(1->3)-D-Glc-beta-(1->4)-D-Glc-alpha-1-diphospho-ditrans,octacis-undecaprenol <=> 4,6-CH3(COO-)C-D-Man-beta-(1->4)-D-GlcA-beta-(1->2)-D-Man-alpha-(1->3)-D-Glc-beta-(1->4)-D-Glc-alpha-1-diphospho-ditrans,octacis-undecaprenol + this compound (R09760, EC 2.5.1.95)
- D-glycero-alpha-D-manno-Heptose 1,7-bisphosphate + H2O <=> D-glycero-alpha-D-manno-Heptose 1-phosphate + this compound (R09771, EC 3.1.3.83)
- L-2-Aminoadipate + alpha-Aminoadipate carrier protein LysW + ATP <=> LysW-gamma-L-alpha-aminoadipate + ADP + this compound (R09775, EC 6.3.2.43)
- LysW-gamma-L-alpha-aminoadipyl 6-phosphate + NADPH + H+ <=> LysW-gamma-L-alpha-aminoadipate 6-semialdehyde + NADP+ + this compound (R09777, EC 1.2.1.103)
- Phosphatidylinositol-3,4,5-trisphosphate + H2O <=> 1-Phosphatidyl-1D-myo-inositol 3,4-bisphosphate + this compound (R09827, EC 3.1.3.36, 3.1.3.86)
- 2,4-Bis(acetamido)-2,4,6-trideoxy-beta-L-altropyranose + Phosphoenolpyruvate + H2O <=> Pseudaminic acid + this compound (R09841, EC 2.5.1.97)
- 20-O-Methyl-19-chloroproansamitocin + Carbamoyl phosphate <=> N-Demethyl-desepoxymaytansinol + this compound (R09853, EC 2.1.3.-)
- Ansamitocinoside P-3 + Carbamoyl phosphate <=> 4''-O-Carbamoyl ansamitocinoside P-3 + this compound (R09858, EC 2.1.3.-)
- 8-Oxo-dGDP + H2O <=> 8-Oxo-dGMP + this compound (R09877, EC 3.6.1.58)
- Nigerose + this compound <=> D-Glucose + beta-D-Glucose 1-phosphate (R09941, EC 2.4.1.279)
- Chitobiose + this compound <=> N-Acetyl-D-glucosamine + N-Acetyl-alpha-D-glucosamine 1-phosphate (R09942, EC 2.4.1.280)
- 4-O-beta-D-Mannopyranosyl-D-glucopyranose + this compound <=> D-Glucose + D-Mannose 1-phosphate (R09943, EC 2.4.1.281)
- 2 ATP + Ammonia + 7-Carboxy-7-carbaguanine <=> 2 AMP + 2 Diphosphate + 7-Cyano-7-carbaguanine (R09978, EC 6.3.4.20)
- alpha-Maltose 1-phosphate + Amylose(n) <=> this compound + Amylose(n+2) (R09994, EC 2.4.99.16)
- D-Ribose 5-phosphate + D-Glyceraldehyde 3-phosphate + Ammonia <=> Pyridoxal phosphate + 4 H2O + this compound (R10088, EC 4.3.3.6)
- D-Ribose 5-phosphate + D-Glyceraldehyde 3-phosphate + L-Glutamine <=> Pyridoxal phosphate + L-Glutamate + 3 H2O + this compound (R10089, EC 4.3.3.6)
- 3-O-alpha-D-Glucopyranosyl-L-rhamnopyranose + this compound <=> L-Rhamnose + beta-D-Glucose 1-phosphate (R10098, EC 2.4.1.282)
- dIDP + H2O <=> 2'-Deoxyinosine 5'-phosphate + this compound (R10235, EC 3.6.1.64)
- Purine deoxyribonucleoside + this compound <=> Purine + 2-Deoxy-D-ribose 1-phosphate (R10244, EC 2.4.2.1)
- ADP + (6S)-6beta-Hydroxy-1,4,5,6-tetrahydronicotinamide-adenine dinucleotide <=> AMP + this compound + NADH (R10267, EC 4.2.1.136)
- ADP + (6S)-6beta-Hydroxy-1,4,5,6-tetrahydronicotinamide-adenine dinucleotide phosphate <=> AMP + this compound + NADPH (R10268, EC 4.2.1.136)
- 5-Phosphooxy-L-lysine + H2O <=> L-2-Aminoadipate 6-semialdehyde + Ammonia + this compound (R10270, EC 4.2.3.134)
- ATP + (6S)-6beta-Hydroxy-1,4,5,6-tetrahydronicotinamide-adenine dinucleotide phosphate <=> ADP + this compound + NADPH (R10288, EC 4.2.1.93)
- 2,4-Diacetamido-2,4,6-trideoxy-D-mannopyranose + Phosphoenolpyruvate + H2O <=> N,N'-Diacetyllegionaminate + this compound (R10304, EC 2.5.1.101)
- NDP + H2O <=> Nucleoside 5'-phosphate + this compound (R10442, EC 3.6.1.5)
- Nucleoside triphosphate + 2 H2O <=> Nucleoside 5'-phosphate + 2 this compound (R10443, EC 3.6.1.5)
- 2-Amino-4,5-dihydroxy-6-oxo-7-(phosphooxy)heptanoate <=> 3-Amino-4-hydroxybenzoate + this compound + 2 H2O (R10469, EC 4.1.99.20)
- O-Ureido-D-serine + ATP + H2O <=> Cycloserine + CO2 + Ammonia + ADP + this compound (R10470, EC 6.3.3.5)
- Maltose 6'-phosphate + H2O <=> Maltose + this compound (R10486, EC 3.1.3.90)
- ATP + Agmatine + [tRNA(Ile2)]-cytidine34 + H2O <=> [tRNA(Ile2)]-2-agmatinylcytidine34 + AMP + 2 this compound (R10496, EC 6.3.4.22)
- ATP + H2O + Tungstate <=> ADP + this compound + Tungstate (R10531, EC 7.3.2.6)
- Carbamoyl phosphate + ATP + H2O <=> Diphosphate + O-Carbamoyladenylate + this compound (R10541, EC 6.1.2.2)
- 7-Methylguanosine 5'-phosphate + H2O <=> N7-Methylguanosine + this compound (R10546, EC 3.1.3.91)
- Kanosamine 6-phosphate + H2O <=> Kanosamine + this compound (R10547, EC 3.1.3.92)
- (R)-5-Phosphomevalonate + ATP <=> Isopentenyl phosphate + ADP + this compound + CO2 (R10561, EC 4.1.1.99)
- O-Phospho-L-serine + Thiocarboxy-[sulfur-carrier protein] <=> [Sulfur-carrier protein]-Gly-NH-CH2-C(O)-S-L-cysteine + this compound (R10610, EC 2.5.1.113)
- alpha-D-Galactose 1-phosphate + H2O <=> D-Galactose + this compound (R10622, EC 3.1.3.94)
- ATP + Citrate + L-Glutamate <=> ADP + this compound + beta-Citryl-L-glutamate (R10677, EC 6.3.1.17)
- ATP + N-Acetyl-L-aspartate + L-Glutamate <=> ADP + this compound + N-Acetylaspartylglutamate (R10678, EC 6.3.2.41, 6.3.2.42)
- 2 ATP + N-Acetyl-L-aspartate + 2 L-Glutamate <=> 2 ADP + 2 this compound + N-Acetylaspartylglutamylglutamate (R10679, EC 6.3.2.42)
- ATP + N-Acetylaspartylglutamate + L-Glutamate <=> ADP + this compound + N-Acetylaspartylglutamylglutamate (R10693, EC 6.3.2.42)
- (2-Amino-1-hydroxyethyl)phosphonate + Oxygen <=> Glycine + this compound (R10722, EC 1.13.11.78)
- Pantetheine 4'-phosphate + H2O <=> Pantetheine + this compound (R10748, EC 3.1.3.110, 3.1.3.-)
- 4-Hydroxybutanoic acid + ATP + CoA <=> 4-Hydroxybutyryl-CoA + ADP + this compound (R10758, EC 6.2.1.56)
- Tobramycin + Carbamoyl phosphate + ATP + H2O <=> Nebramycin 5' + AMP + Diphosphate + this compound (R10767, EC 6.1.2.2)
- Kanamycin A + Carbamoyl phosphate + ATP + H2O <=> 6''-O-Carbamoylkanamycin A + AMP + Diphosphate + this compound (R10768, EC 6.1.2.2)
- ATP + L-Glutamate + Aniline <=> ADP + this compound + N5-Phenyl-L-glutamine (R10772, EC 6.3.1.18)
- Deoxynucleoside 5'-phosphate + H2O <=> Deoxynucleoside + this compound (R10776, EC 3.1.3.89)
- (R)-Mevalonate 3,5-bisphosphate <=> Isopentenyl phosphate + CO2 + this compound (R10781, EC 4.1.1.110)
- 1,4-beta-D-Mannooligosaccharide(n) + (n-2) this compound <=> Mannobiose + (n-2) D-Mannose 1-phosphate (R10811, EC 2.4.1.319)
- 5'-Triphospho-[mRNA] + H2O <=> (5')ppPur-mRNA + this compound (R10814, EC 3.6.1.-)
- ATP + (R)-Pantoate + beta-Alanine <=> ADP + this compound + Pantothenate (R10821, EC 6.3.2.44)
- ADP + DNA(n) + 5'-Phospho-DNA(m) <=> AMP + this compound + DNA(n+m) (R10822, EC 6.5.1.7)
- beta-D-Mannosyl-1,4-N-acetyl-D-glucosamine + this compound <=> N-Acetyl-D-glucosamine + D-Mannose 1-phosphate (R10829, EC 2.4.1.320)
- Cellobionate + this compound <=> D-Glucose 1-phosphate + D-Gluconic acid (R10832, EC 2.4.1.321)
- AMP + this compound <=> Adenine + D-Ribose 1,5-bisphosphate (R10836, EC 2.4.2.57)
- CMP + this compound <=> Cytosine + D-Ribose 1,5-bisphosphate (R10837, EC 2.4.2.57)
- UMP + this compound <=> Uracil + D-Ribose 1,5-bisphosphate (R10838, EC 2.4.2.57)
- ATP + Tabtoxinine-beta-lactam + L-Threonine <=> ADP + this compound + Tabtoxin (R10892, EC 6.3.2.-)
- ATP + UDP-N-acetylmuramate + L-Alanyl-gamma-D-glutamyl-meso-2,6-diaminoheptanedioate <=> ADP + this compound + UDP-N-acetylmuramoyl-L-alanyl-gamma-D-glutamyl-meso-2,6-diaminopimelate (R10901, EC 6.3.2.45)
- ATP + Tyramine + L-Glutamate <=> ADP + this compound + gamma-Glutamyltyramine (R10902, EC 6.3.4.24)
- 1-Phosphatidyl-1D-myo-inositol 3,5-bisphosphate + H2O <=> 1-Phosphatidyl-1D-myo-inositol 5-phosphate + this compound (R10928, EC 3.1.3.95)
- L-Glutamate + alpha-Aminoadipate carrier protein LysW + ATP <=> LysW-L-glutamate + ADP + this compound (R10929, EC 6.3.2.60, 6.3.2.-)
- LysW-L-glutamyl 5-phosphate + NADPH + H+ <=> LysW-L-glutamate 5-semialdehyde + NADP+ + this compound (R10931, EC 1.2.1.106)
- (5-Formylfuran-3-yl)methyl phosphate + this compound + 2 H2O <=> 2 D-Glyceraldehyde 3-phosphate (R10935, EC 4.2.3.153)
- alpha-D-Sedoheptulopyranose 7-phosphate <=> 2-epi-5-epi-Valiolone + this compound (R10937, EC 4.2.3.152)
- ATP + N(beta)-Epoxysuccinamoyl-DAP + L-Valine <=> ADP + this compound + N(beta)-Epoxysuccinamoyl-DAP-Val (R10941, EC 6.3.2.47)
- ATP + 3-{[(2E)-4-Amino-4-oxobut-2-enoyl]amino}-L-alanine + L-Valine <=> ADP + this compound + Dapdiamide A (R10942, EC 6.3.2.47)
- ATP + 3-{[(2E)-4-Amino-4-oxobut-2-enoyl]amino}-L-alanine + L-Isoleucine <=> ADP + this compound + Dapdiamide B (R10943, EC 6.3.2.47)
- ATP + 3-{[(2E)-4-Amino-4-oxobut-2-enoyl]amino}-L-alanine + L-Leucine <=> ADP + this compound + Dapdiamide C (R10944, EC 6.3.2.47)
- Ammonia + Carboxyphosphate <=> Carbamate + this compound (R10949, EC 6.3.5.5)
- 1D-myo-Inositol 1,3,4-trisphosphate + H2O <=> D-myo-Inositol 1,3-bisphosphate + this compound (R10950, EC 3.1.3.66)
- D-Ribose 2,5-bisphosphate + H2O <=> D-Ribose 5-phosphate + this compound (R10973, EC 3.1.4.57)
- Sucrose 6'-phosphate + this compound <=> D-Glucose 1-phosphate + beta-D-Fructose 6-phosphate (R10987, EC 2.4.1.329)
- ATP + L-Glutamate + (S)-2-Aminobutanoate <=> ADP + this compound + gamma-L-Glutamyl-L-2-aminobutyrate (R10993, EC 6.3.2.2)
- ATP + gamma-L-Glutamyl-L-2-aminobutyrate + Glycine <=> ADP + this compound + Ophthalmate (R10994, EC 6.3.2.3)
- UMP + 2-Oxoglutarate + Oxygen <=> 5'-Dehydrouridine + Succinate + CO2 + this compound (R11053, EC 1.14.11.49)
- L-Anticapsin + L-Alanine + ATP <=> Bacilysin + this compound + ADP (R11064, EC 6.3.2.49)
- ATP + L-Arginine + L-Amino acid <=> ADP + this compound + L-Arginyl-L-amino acid (R11085, EC 6.3.2.48)
- Protein N(omega)-phospho-L-arginine + H2O <=> Protein-L-arginine + this compound (R11095, EC 3.9.1.2)
- 2-O-(alpha-D-Glucopyranosyl)glycerol + this compound <=> beta-D-Glucose 1-phosphate + Glycerol (R11127, EC 2.4.1.332)
- 1,2-beta-D-Glucan(n) + (n-2) this compound <=> Sophorose + (n-2) D-Glucose 1-phosphate (R11128, EC 2.4.1.333)
- 1,3-alpha-D-Glucan(n) + (n-2) this compound <=> Nigerose + (n-2) beta-D-Glucose 1-phosphate (R11140, EC 2.4.1.334)
- Adenosylcobalamin 5'-phosphate + H2O <=> Cobamide coenzyme + this compound (R11173, EC 3.1.3.73)
- Pseudouridine 5'-phosphate + H2O <=> Pseudouridine + this compound (R11180, EC 3.1.3.96)
- Nucleoside 3',5'-bisphosphate + H2O <=> Nucleoside 5'-phosphate + this compound (R11188, EC 3.1.3.97)
- ATP + Prokaryotic ubiquitin-like protein + Protein lysine <=> ADP + this compound + Pupylated protein (R11207, EC 6.3.1.19)
- Dimethylallyl phosphate + Reduced FMN <=> Prenylated FMNH2 + this compound (R11225, EC 2.5.1.129)
- Validoxylamine A 7'-phosphate + H2O <=> Validoxylamine A + this compound (R11240, EC 3.1.3.101)
- Salbostatin 6'-phosphate + H2O <=> Salbostatin + this compound (R11251, EC 3.1.3.-)
- Protein N(pi)-phospho-L-histidine + H2O <=> Protein histidine + this compound (R11258, EC 3.9.1.3)
- Protein N(tau)-phospho-L-histidine + H2O <=> Protein histidine + this compound (R11259, EC 3.9.1.3)
- Kanamycin B + Carbamoyl phosphate + ATP + H2O <=> Nebramycin factor 4 + AMP + Diphosphate + this compound (R11279, EC 6.1.2.2)
- 5''-Phosphoribosylparomamine + H2O <=> 5-Ribosylparomamine + this compound (R11281, EC 3.1.3.-)
- Sedoheptulose 7-phosphate <=> Demethyl-4-deoxygadusol + this compound + H2O (R11326, EC 4.2.3.154)
- Sedoheptulose 7-phosphate <=> 2-epi-Valiolone + this compound (R11327, EC 4.2.3.155)
- 1,2-beta-Oligomannan(n) + this compound <=> 1,2-beta-Oligomannan(n-1) + D-Mannose 1-phosphate (R11397, EC 2.4.1.340)
- beta-1,2-Mannobiose + this compound <=> D-Mannose + D-Mannose 1-phosphate (R11398, EC 2.4.1.339)
- Phosphoenolpyruvate + D-Mannose 6-phosphate + H2O <=> 3-Deoxy-D-glycero-D-galacto-non-2-ulopyranosonate 9-phosphate + this compound (R11439, EC 2.5.1.132)
- 3-Deoxy-D-glycero-D-galacto-non-2-ulopyranosonate 9-phosphate + H2O <=> 3-Deoxy-D-glycero-D-galacto-non-2-ulopyranosonate + this compound (R11440, EC 3.1.3.103)
- 1-Acyl-sn-glycerol 3-phosphate + H2O <=> 1-Acylglycerol + this compound (R11527, EC 3.1.3.106, 3.1.3.2)
- Bacteriochlorophyllide g + 2 Oxidized ferredoxin + ADP + this compound <=> Divinyl chlorophyllide a + 2 Reduced ferredoxin + ATP + H2O + 2 H+ (R11531, EC 1.3.7.14)
- Geranyl diphosphate + H2O <=> Geranyl phosphate + this compound (R11551, EC 3.6.1.68)
- Geranyl phosphate + H2O <=> Geraniol + this compound (R11552)
- Nickel-sirohydrochlorin + 2 ATP + 2 L-Glutamine + 2 H2O <=> Nickel-sirohydrochlorin a,c-diamide + 2 ADP + 2 L-Glutamate + 2 this compound (R11627, EC 6.3.5.12)
- ATP + Nickel-sirohydrochlorin a,c-diamide + 3 Reduced acceptor + H2O <=> ADP + this compound + 15,17(3)-Seco-F430-17(3)-acid + 3 Acceptor (R11628, EC 6.3.3.7)
- 15,17(3)-Seco-F430-17(3)-acid + ATP <=> Coenzyme F430 + ADP + this compound (R11629, EC 6.4.1.9)
- 4-Methoxy-2,2'-bipyrrole-5-carbaldehyde + 2-Methyl-3-n-amyl-pyrrole + ATP <=> Prodigiosin + ADP + this compound (R11662)
- 4-Methoxy-2,2'-bipyrrole-5-carbaldehyde + 2-Undecylpyrrole + ATP <=> Undecylprodigiosin + ADP + this compound (R11673)
- 1-Phosphatidyl-1D-myo-inositol 4-phosphate + H2O <=> 1-Phosphatidyl-D-myo-inositol + this compound (R11680, EC 3.1.3.-)
- O-Phospho-L-serine + L-Glutamate <=> N-[(2S)-2-Amino-2-carboxyethyl]-L-glutamate + this compound (R11705, EC 2.5.1.140)
- N-Acetylmuramic acid 6-phosphate + H2O <=> N-Acetylmuramate + this compound (R11785, EC 3.1.3.105)
- Aminoimidazole ribotide + S-Adenosyl-L-methionine + Reduced acceptor <=> 5-Hydroxybenzimidazole + 5'-Deoxyadenosine + L-Methionine + Formate + Ammonia + this compound + Acceptor (R11919, EC 4.1.99.23)
- ATP + L-Glutamine + H2O <=> AMP + this compound + N5-Phospho-L-glutamine (R11941, EC 2.7.3.13)
- 2-O-(alpha-D-Glucopyranosyl)-D-glycerate + this compound <=> D-Glucose 1-phosphate + D-Glycerate (R11959, EC 2.4.1.352)
- ATP + Rifampicin + H2O <=> AMP + 21-Phosphorifampicin + this compound (R11964, EC 2.7.9.6)
- 12 Reduced ferredoxin + 12 H+ + Nitrogen + 40 ATP + 40 H2O <=> 12 Oxidized ferredoxin + 3 Hydrogen + 2 Ammonia + 40 ADP + 40 this compound (R12084, EC 1.18.6.2)
- O-Phospho-L-serine + Thiosulfate <=> S-Sulfo-L-cysteine + this compound (R12092, EC 2.8.5.1)
- 8-Amino-8-demethylriboflavin 5'-phosphate + H2O <=> 8-Amino-8-demethylriboflavin + this compound (R12114, EC 3.1.3.-)
- 1-Phosphatidyl-1D-myo-inositol 3,5-bisphosphate + H2O <=> 1-Phosphatidyl-1D-myo-inositol 3-phosphate + this compound (R12124, EC 3.1.3.-)
- 1-O-(2-Acetamido-2-deoxy-alpha-D-glucopyranosyl)-1D-myo-inositol 3-phosphate + H2O <=> 1-O-(2-Acetamido-2-deoxy-alpha-D-glucopyranosyl)-1D-myo-inositol + this compound (R12125, EC 3.1.3.-)
- L-Tyrosine + D-Ribulose 5-phosphate <=> (2S)-3-(4-Hydroxyphenyl)-2-isocyanopropanoate + Hydroxyacetone + Formaldehyde + this compound + H2O (R12150, EC 4.1.99.24)
- L-Tryptophan + D-Ribulose 5-phosphate <=> (2S)-3-(1H-Indol-3-yl)-2-isocyanopropanoate + Hydroxyacetone + Formaldehyde + this compound + H2O (R12151, EC 4.1.99.25)
- H. pylori KDO2-lipid A + H2O <=> 1-Dephospho-KDO2-lipid A + this compound (R12201, EC 3.1.3.-)
- 1-PEtN-KDO-lipid A + H2O <=> 4'-Dephosphorylated 1-PEtN-KDO-lipid A + this compound (R12203, EC 3.1.3.-)
- Acyl-[acyl-carrier protein] + this compound <=> Acyl phosphate + Acyl-carrier protein (R12240, EC 2.3.1.274)
- Acyl phosphate + sn-Glycerol 3-phosphate <=> 1-Acyl-sn-glycerol 3-phosphate + this compound (R12241, EC 2.3.1.275)
- 2-O-(alpha-D-Glucopyranosyl)glycerol + this compound <=> D-Glucose 1-phosphate + Glycerol (R12243, EC 2.4.1.359)
- ATP + UDP-N-acetylmuramoyl-L-alanine + L-Glutamate <=> ADP + this compound + UDP-N-acetyl-alpha-D-muramoyl-L-alanyl-L-glutamate (R12272, EC 6.3.2.53)
- beta-D-GlcNAc-(1->4)-Mur2Ac(oyl-L-Ala-gamma-D-O-P-Glu-L-Lys-D-Ala-D-Ala)-diphospho-ditrans,octacis-undecaprenol + Ammonia <=> Undecaprenyl-diphospho-N-acetylmuramoyl-(N-acetylglucosamine)-L-alanyl-D-isoglutaminyl-L-lysyl-D-alanyl-D-alanine + this compound (R12331, EC 6.3.5.13)
- Hydroxymethylphosphonate + Oxygen <=> Formate + this compound (R12451, EC 1.13.11.89)
- Amicoumacin A 2-phosphate + H2O <=> Amicoumacin A + this compound (R12531, EC 3.1.3.107)
- 8-Oxo-GTP + H2O <=> 8-Oxo-GDP + this compound (R12532, EC 3.6.1.69)
- 8-Oxo-dGTP + H2O <=> 8-Oxo-dGDP + this compound (R12533, EC 3.6.1.69)
- 2,4-Diacetamido-2,4,6-trideoxy-beta-L-gulose + Phosphoenolpyruvate + H2O <=> 5,7-Diacetamido-3,5,7,9-tetradeoxy-L-glycero-D-galacto-non-2-ulosonic acid + this compound (R12565, EC 2.5.1.-)
- 2-Acetamido-4-(D-alanylamino)-2,4,6-trideoxy-D-mannopyranose + Phosphoenolpyruvate + H2O <=> 5-N-Acetyl-7-N-(D-alanyl)-legionaminic acid + this compound (R12567, EC 2.5.1.-)
- Selenophosphoric acid + Geranyl diphosphate + tRNA containing 5-[(methylamino)methyl]-2-thiouridylate + H2O <=> 5-Methylaminomethyl-2-selenouridine in tRNA + (2E)-3,7-Dimethylocta-2,6-diene-1-thiol + Diphosphate + this compound (R12580, EC 2.9.1.3)
- 5-Methylaminomethyl-2-(Se-phospho)selenouridine in tRNA + H2O <=> 5-Methylaminomethyl-2-selenouridine in tRNA + this compound (R12583, EC 2.9.1.3)
- NADPH + H2O <=> NADH + this compound (R12587, EC 3.1.3.108)
- XTP + H2O <=> XDP + this compound (R12589, EC 3.6.1.73)
- 8-Oxo-GDP + H2O <=> 8-Oxo-GMP + this compound (R12595, EC 3.6.1.58)
- [(1R)-1-Hydroxy-2-(trimethylamino)ethyl]phosphonate + Oxygen <=> Betaine + this compound (R12614, EC 1.13.11.90)
- 1-Phospho-alpha-D-galacturonate + H2O <=> D-Galacturonate + this compound (R12661, EC 3.1.3.-)
- Heptaprenylglyceryl phosphate + H2O <=> Heptaprenylglycerol + this compound (R12700)
- Allantoate + this compound <=> (S)-Ureidoglycine + Carbamoyl phosphate (R12703, EC 2.1.3.16)
- ATP + dGMP + L-Aspartate <=> ADP + this compound + N6-Succino-2-amino-2'-deoxyadenylate (R12786, EC 6.3.4.25)
- Dimethylallyl diphosphate + H2O <=> Dimethylallyl phosphate + this compound (R12896, EC 3.6.1.76, 3.6.1.-)
- 8-Amino-7-(carboxyamino)nonanoate + ATP <=> Dethiobiotin + ADP + this compound (R12934, EC 6.3.3.3)
- 2 ATP + 2 Cob(II)alamin + [Reduced NADPH---hemoprotein reductase] <=> 2 Diphosphate + 2 this compound + 2 Cobamide coenzyme + [Oxidized NADPH---hemoprotein reductase] (R12945, EC 2.5.1.154)
- 2'-Deoxyinosine 5'-phosphate + H2O <=> Deoxyinosine + this compound (R12958, EC 3.1.3.5, 3.1.3.89)
- beta-D-Glucosyl-(1->4)-D-galactose + this compound <=> D-Glucose 1-phosphate + D-Galactose (R12979, EC 2.4.1.388)
- Solabiose + this compound <=> D-Galactose + D-Glucose 1-phosphate (R13002, EC 2.4.1.389)
- D-Ribulose 1,5-bisphosphate + H2O <=> D-Ribulose 1-phosphate + this compound (R13090, EC 3.1.3.109)
- 3-O-beta-D-Glucosyl-beta-D-glucuronoside + this compound <=> beta-D-Glucuronoside + D-Glucose 1-phosphate (R13125, EC 2.4.1.392)
- Isopentenyl diphosphate + H2O <=> Isopentenyl phosphate + this compound (R13127, EC 3.6.1.76)
- 9 ATP + 6 NADPH + 3 CO2 + 5 H2O + 6 H+ <=> 9 ADP + 6 NADP+ + D-Glyceraldehyde 3-phosphate + 8 this compound (R13205)
- 3 ATP + NADPH + 3 CO2 + HCO3- + NADH + 4 Reduced ferredoxin + Hydroquinone + 6 H+ <=> 3 ADP + NADP+ + Oxaloacetate + 3 this compound + NAD+ + 4 Oxidized ferredoxin + Quinone + H2O (R13206)
- 3 ATP + NADPH + 4 CO2 + NADH + 4 Reduced ferredoxin + Hydroquinone + 6 H+ <=> 2 ADP + AMP + NADP+ + Oxaloacetate + 2 this compound + Diphosphate + NAD+ + 4 Oxidized ferredoxin + Quinone (R13207)
- ATP + 2 NADPH + 2 CO2 + CoA + NADH + 2 Reduced ferredoxin + 5 H+ <=> ADP + 2 NADP+ + Acetyl-CoA + this compound + NAD+ + 2 Oxidized ferredoxin + 2 H2O (R13208)
- 5 ATP + 6 NADPH + 3 HCO3- + Quinone + 6 H+ <=> 3 ADP + 2 AMP + 6 NADP+ + Pyruvate + 3 this compound + 2 Diphosphate + Hydroquinone + H2O (R13209)
- 3 ATP + 2 NADPH + 2 CO2 + CoA + 2 Reduced ferredoxin + Hydroquinone + H2O + 4 H+ <=> ADP + 2 AMP + 2 NADP+ + Acetyl-CoA + 3 this compound + Diphosphate + 2 Oxidized ferredoxin + Quinone (R13210)
- 4 ATP + 5 NADPH + 2 HCO3- + CoA + NAD+ + 4 H+ <=> 2 ADP + 2 AMP + 5 NADP+ + Acetyl-CoA + 2 this compound + 2 Diphosphate + NADH + H2O (R13211)
- 3 ATP + NADPH + 3 CO2 + HCO3- + 2 NADH + 4 Reduced ferredoxin + 7 H+ <=> 3 ADP + NADP+ + Oxaloacetate + 3 this compound + 2 NAD+ + 4 Oxidized ferredoxin + H2O (R13222)
- D-myo-Inositol 1,2,4,5,6-pentakisphosphate + H2O <=> 1D-myo-Inositol 1,2,5,6-tetrakisphosphate + this compound (R13243, EC 3.1.3.62)
- 1D-myo-Inositol 1,2,5,6-tetrakisphosphate + H2O <=> 1D-myo-Inositol 1,2,6-trisphosphate + this compound (R13244, EC 3.1.3.62)
- 1D-myo-Inositol 1,2,6-trisphosphate + H2O <=> 1D-myo-Inositol 1,2-bisphosphate + this compound (R13245, EC 3.1.3.62)
- 1D-myo-Inositol 1,2-bisphosphate + H2O <=> 1D-myo-Inositol 2-phosphate + this compound (R13246, EC 3.1.3.62)
- ATP + Very-long-chain acyl-CoA + HCO3- <=> ADP + this compound + Very-long-chain alpha-carboxyacyl-CoA (R13256, EC 6.4.1.-)
- O-Phospho-L-homoserine + L-Cysteine <=> L-Cystathionine + this compound (R13363, EC 2.5.1.160)
- 4'-Phosphooxetanocin A + H2O <=> Oxetanocin A + this compound (R13364, EC 3.1.3.112)
- trans,octacis-Decaprenylphospho-beta-D-ribofuranose 5-phosphate + H2O <=> trans,octacis-Decaprenylphospho-beta-D-ribofuranose + this compound (R13371, EC 3.1.3.111)
- ATP + UDP-2-acetamido-4-amino-2,4,6-trideoxy-D-galactose + 2-Oxoglutarate <=> ADP + this compound + UDP-yelosamine (R13401, EC 6.3.2.65)
- S,S-Dimethyl-beta-propiothetin + ATP + CoA <=> Dimethyl sulfide + Propenoyl-CoA + ADP + this compound (R13453)
- D-Mannose 6-phosphate <=> 2-Deoxy-4-epi-scyllo-inosose + this compound (R13490, EC 4.2.3.230)
- Sulfoacetyl-CoA + ADP + this compound <=> Sulfoacetate + ATP + CoA (R13566, EC 6.2.1.-)
- 3-Sulfopropionyl-CoA + ADP + this compound <=> 3-Sulfopropionate + ATP + CoA (R13572, EC 6.2.1.-)

## Pathways
- Oxidative phosphorylation (map00190)
- Photosynthesis (map00195)
- ABC transporters (map02010)
- Two-component system (map02020)
- Quorum sensing (map02024)
- Cell cycle - yeast (map04111)
- Parathyroid hormone synthesis, secretion and action (map04928)
- Mineral absorption (map04978)
- Parkinson disease (map05012)
- Pathways of neurodegeneration - multiple diseases (map05022)

## Modules
- F-type ATPase, prokaryotes and chloroplasts (M00157)
- F-type ATPase, eukaryotes (M00158)
- V/A-type ATPase, prokaryotes (M00159)
- V-type ATPase, eukaryotes (M00160)

## Networks
- Hormone/cytokine signaling (nt06325)
- Integrated stress response (ISR) signaling pathway (nt06552)

This compound is Orthophosphate.
KEGG compound C00009

## Comment
- Same as: D05467

## Cross-references
- CAS: 7664-38-2
- PubChem: 3311
- ChEBI: 18367 26078
- KNApSAcK: C00007408
- PDB-CCD: 2HP[PDBj] PI[PDBj] PO4[PDBj]
- J-GLOBAL: J3.746J
